Pathway figure: Nuclear Trafficking in Health and Disease
Paper: Nuclear Trafficking in Health and Disease. Amir Mor, et al. Curr Opin Cell Biol. ;0:28-35. PMC4061247, Figure 3
Candidate Homo sapiens genes, from OCR of the figure and alias matching: LRPPRC, NXF1, EIF4E, GLE1, RANBP1, NES

Caption: eIF4E mediates export of a subset of mRNAs, which contain the 4E-SE RNA element that is recognized by LRPPRC bound to eIF4E. LRPPRC contains an NES that interacts with Crm1-RanGTP, which translocates the mRNP to the cytoplasm. Among the 4E-SE mRNAs, there are important proliferation factors. In many cancer cells, eIF4E and Crm1 levels are elevated resulting in abnormal increase in nuclear export of various mRNAs, including the ones that regulate cell proliferation, which promotes their translation in the cytoplasm. eIF4E up-regulation leads to Nup358 degradation and increased levels of Dbp5, Gle1 and RanBP1. The crosstalk between the bulk mRNA export machinery and the eIF4E mRNA export pathway will be interesting to investigate.
